Organism: Mus musculus
Source: PhosphoSitePlus regulatory sites

Modified sites with a known effect (1):
- S245 phosphorylation: TQASSSTsPRGTDNQ | function: activity, induced; molecular association, regulation | protein binding: RFC4 (induced); RFC1 (induced) | note: induce replication fork stability | PMID 31123184

Protein: Nhej1 (non-homologous end joining factor 1)
Protein type: DNA repair, damage
UniProt: Q3KNJ2
